Operon: cstA
Organism: Escherichia coli K-12 MG1655
Source: RegulonDB 14.5
Location: 629894-631999, forward strand
Promoter sequences: the transcription start is the capital letter

Genes in order:
1. cstA (b0598): pyruvate transporter CstA

Transcription units:
- cstA, from promoter cstAp3 (sigma70), start -21 from cstA, sequence gttgctgtgttgttaaattgtacaaagatgttatagaaacaaaatgtaacatctctatggAcacgcacacggataacaact; ends at a mapped terminator. Weak evidence, PMID 1848300, 34903045.
- cstA, from promoter cstAp2 (sigma70), start -30 from cstA, sequence atttacatggttgctgtgttgttaaattgtacaaagatgttatagaaacaaaatgtaacaTctctatggacacgcacacgg; ends at a mapped terminator. Weak evidence, PMID 1848300, 34903045.
- cstA, from promoter cstAp1, start -39 from cstA, sequence tcaactccgatttacatggttgctgtgttgttaaattgtacaaagatgttatagaaacaaAatgtaacatctctatggaca; activated by CRP-cyclic-AMP; ends at a mapped terminator. Weak evidence, PMID 1848300, 34903045.
